l-Isoprenaline hydrochloride (JP19)
KEGG drug D02150
Also called: Proternol-L (TN)

Properties:
- Formula: C11H17NO3. HCl
- Exact mass: 247.0975
- Mol weight: 247.72

Efficacy:
- Bronchodilator, Cardiotonic, beta-Adrenergic receptor agonist

Targets:
- ADRB

Pathways of the targets:
- Calcium signaling pathway (hsa04020)
- Neuroactive ligand-receptor interaction (hsa04080)
- Adrenergic signaling in cardiomyocytes (hsa04261)

Metabolism:
- Enzyme: COMT

Class:
- Cardiovascular agent
- DG01703  Cardiotonic
- DG01699  Catecholamine cardiotonic
- DG01456  Adrenergic receptor agonist
- DG01455  beta-Adrenergic receptor agonist
- DG01951  Catecholamine adrenergic receptor agonist
- Metabolizing enzyme substrate
- DG01592  COMT substrate

Classification:
- Anatomical Therapeutic Chemical (ATC) classification > C CARDIOVASCULAR SYSTEM > C01 CARDIAC THERAPY > C01C CARDIAC STIMULANTS EXCL. CARDIAC GLYCOSIDES > C01CA Adrenergic and dopaminergic agents > C01CA02 Isoprenaline
- Anatomical Therapeutic Chemical (ATC) classification > R RESPIRATORY SYSTEM > R03 DRUGS FOR OBSTRUCTIVE AIRWAY DISEASES > R03A ADRENERGICS, INHALANTS > R03AB Non-selective beta-adrenoreceptor agonists > R03AB02 Isoprenaline
- Anatomical Therapeutic Chemical (ATC) classification > R RESPIRATORY SYSTEM > R03 DRUGS FOR OBSTRUCTIVE AIRWAY DISEASES > R03C ADRENERGICS FOR SYSTEMIC USE > R03CB Non-selective beta-adrenoreceptor agonists > R03CB01 Isoprenaline
- Therapeutic category of drugs in Japan > 2  Agents affecting individual organs > 21  Cardiovascular agents > 211  Cardiotonics > 2119  Others
- Drug groups > Cardiovascular agent > DG01703  Cardiotonic > DG01699  Catecholamine cardiotonic > DG00211  Isoprenaline
- Drug groups > Cardiovascular agent > DG01456  Adrenergic receptor agonist > DG01455  beta-Adrenergic receptor agonist > DG00211  Isoprenaline
- Drug groups > Cardiovascular agent > DG01951  Catecholamine adrenergic receptor agonist > DG00211  Isoprenaline
- Drug groups > Metabolizing enzyme substrate > DG01592  COMT substrate > DG00211  Isoprenaline
- Target-based classification of drugs > G Protein-coupled receptors > Rhodopsin family > Adrenaline > ADRB
- Drugs listed in the Japanese Pharmacopoeia > Chemicals
- Drug metabolizing enzymes and transporters [br08309.html] > Drug metabolizing enzymes

Comment:
- Catecholamine derivative
- Therapeutic category: 2119
- ATC code: C01CA02 R03AB02 R03CB01
- Chemical structure group: DG00211
- Product (DG00211): D01390<JP/US> D02150<JP>

Cross-references:
- CAS: 5984-95-2
- PubChem: 7849211
- LigandBox: D02150
- J-GLOBAL: J311.539I
